NADP+ metabolic process enabled by naxd and naxe Drer
Organism: Danio rerio
Type: Gene Ontology causal activity model
Gene products: naxd, naxe

Activities:
1. activity of naxd [mutant phenotype: PMID 41621837]
   is causally upstream of or within NADP+ metabolic process [mutant phenotype: PMID 41621837]
2. activity of naxd [mutant phenotype: PMID 41621837]
   is causally upstream of or within swimming behavior [mutant phenotype: PMID 41621837]
3. activity of naxd [mutant phenotype: PMID 41621837]
   is causally upstream of or within regulation of immune response [mutant phenotype: PMID 41621837]
4. activity of naxe [mutant phenotype: PMID 41621837]
   is causally upstream of or within NADP+ metabolic process [mutant phenotype: PMID 41621837]